Histidinol dehydrogenase (hisD, b2020, UniProt P06988); also called HDH

Organism: Escherichia coli K-12 MG1655
EC: 1.1.1.23
General function: Involved in oxidoreductase activity
Specific function: Catalyzes the sequential NAD-dependent oxidations of L- histidinol to L-histidinaldehyde and then to L-histidine

Reactions:
L-Histidinol + NAD => NADH + Hydrogen ion + Histidinal
Water + NAD + Histidinal => 2 Hydrogen ion + NADH + L-Histidine

Metabolites:
Hydrogen ion; L-Histidinal; L-Histidine; L-Histidinol; NAD; NADH; Water

Gene Ontology:
Function: binding; catalytic activity; cation binding; histidinol dehydrogenase activity; ion binding; metal ion binding; NAD or NADH binding; nucleotide binding; oxidoreductase activity; oxidoreductase activity, acting on CH-OH group of donors; oxidoreductase activity, acting on the CH-OH group of donors, NAD or NADP as acceptor; transition metal ion binding; zinc ion binding
Process: cellular amino acid and derivative metabolic process; cellular amino acid metabolic process; cellular metabolic process; histidine biosynthetic process; histidine family amino acid metabolic process; histidine metabolic process; metabolic process; oxidation reduction

References:
PMID 11842181, PMID 9278503, PMID 6246067, PMID 3062174, PMID 3018428, PMID 16738553, PMID 9097040, PMID 2194167, PMID 9298646